C1b-C1x:N1a+*-*+N1y:C1b-C1y; C1b-C1y:*-C1y:C1b+C1b-C1x+C1x; C1b-C1y:*-C1y:C1b+C1b-C1x+C5x; C1b-C5x:N1a+*+*-*+N1y+O5x:C1b-C1y
KEGG reaction class RC02408 (atom-type changes at the reaction centre, the different atoms and the matched atoms)

[Substrate-product pairs]
* Cadaverine / 17-Oxosparteine

[Reactions]
* 3 Cadaverine + 4 Pyruvate <=> 17-Oxosparteine + 4 L-Alanine + 3 H2O (R09048)

[Pathways]
* Tropane, piperidine and pyridine alkaloid biosynthesis (rn00960)
